Curated chemical-gene interactions, Comparative Toxicogenomics Database
Organism: Anolis carolinensis

The compound results in increased activity of protein:
- TRPA1 (PMID 22791718)

Interactions in context:
- 2-(1,3-dimethyl-2,6-dioxo-1,2,3,6-tetrahydro-7H-purin-7-yl)-N-(4-isopropylphenyl)acetamide inhibits the reaction [the compound results in increased activity of TRPA1 protein] (PMID 22791718)

Compound: cinnamaldehyde (MeSH C012843)
